RINT1: pathway-derived functional interactions
Reactome functional interaction network. Organism: Homo sapiens.

- RINT1 is functionally linked, without direction, to [same complex, shared input] ARCN1, BNIP1, COPA, COPB1, COPB2, COPE, COPG1, COPG2, COPZ1, COPZ2, KDELR1, KDELR2, KDELR3, RAB1B, SEC22B, STX18, SURF4, TMED10, TMED2, TMED3, TMED7, TMED9, USE1.
- RINT1 is functionally linked, without direction, to [same complex] NBAS, ZW10.
- RINT1 is functionally linked, without direction, to [shared input] CENPE, KIF11, KIF15, KIF18A, KIF22, KIF23, KIF26A, KIF2A, KIF2B, KIF2C, KIF3A, KIF3B, KIF3C, KIF4A, KIF4B, KIF5A, KIFAP3, KLC1, KLC2, RACGAP1.